Pathway: glycolysis
Organism: Dictyoglomus thermophilum

Class: Carbohydrate degradation

Sub-pathway: D-glyceraldehyde 3-phosphate and glycerone phosphate from D-glucose
Step 3 of 4: Pyrophosphate--fructose 6-phosphate 1-phosphotransferase, gene pfp, UniProt Q9KH71, EC 2.7.1.90
  beta-D-fructose 6-phosphate + diphosphate = beta-D-fructose 1,6-bisphosphate + phosphate + H(+) [RHEA:13613]
  Cofactors: Mg(2+)
  Regulation: Non-allosteric.
  Location: Cytoplasm
  Evidence for the pathway: by sequence model
